Pathway figure: Inside the Noonan “universe”: Literature review on growth, GH/IGF axis and rhGH treatment: Facts and concerns
Paper: Inside the Noonan “universe”: Literature review on growth, GH/IGF axis and rhGH treatment: Facts and concerns. Stefano Stagi, et al. Front Endocrinol (Lausanne). 2022;13:951331. PMC9434367, F1
Text mining of the figure suggests these Homo sapiens genes: CBL, PTPN11, GRB2, KRAS, SHOC2, PPP1CB, BRAF, RAF1, HRAS, MRAS, NF1, CS, RIT1, LZTR1, SOS1, SOS2
Text mining of the figure suggests these Mus musculus genes: Cbl, Ptpn11, Grb2, Kras, Shoc2, Ppp1cb, Braf, Nras, Raf1, Hras, Mras, Nf1, Spred2, Cs, Rit1, Lztr1, Sos1, Sos2

Caption: The RAS/MAPK signaling pathway and proteins involved in RASopaties. Overview of the RAS-MAPK signal transduction pathway. As shown, an extracellular stimulus triggers the activation of cell surface receptors (here a tyrosine kinase receptor, RTK), whose activation promotes the translocation of signal transducers positively controlling the function of RAS proteins (e.g., SOS1/2). These small monomeric GTPases, when activated, mediate the activation of the RAF kinases (BRAF and RAF1), which in turn phosphorylate and activate the dual-specificity kinases MEK1/2. Activated ERK1/2 is the last tier of the cascade and controls the function of a number of cytoplasmic and nuclear proteins. MAPK signaling is switched off by multiple circuits involving other proteins mutated in NS and related disorders (e.g., neurofibromin, CBL, LZTR1, SPRED1 and SPRED2).
